KRT86: pathway-derived functional interactions
Reactome functional interaction network. Organism: Homo sapiens.

- KRT86 is functionally linked, without direction, to [same complex, shared input] KRT10, KRT12, KRT13, KRT14, KRT15, KRT16, KRT17, KRT18, KRT19, KRT20, KRT23, KRT24, KRT25, KRT26, KRT27, KRT28, KRT31, KRT32, KRT33A, KRT33B, KRT34, KRT35, KRT36, KRT37, KRT38, KRT39, KRT40, KRT9.